Membrane Lipid Metabolism in Escherichia coli IAI39
Subsystem of iECIAI39_1322, a genome-scale metabolic model of Escherichia coli IAI39. It holds 52 reactions and 15 genes.

- Butanoyl-CoA + FAD <=> Crotonoyl-CoA + FADH2 in the cytosol. Acyl-CoA dehydrogenase (butanoyl-CoA) (EC 1.3.99.3, 1.3.8.1, 1.3.99.-, 1.3.3.6, 1.3.8.7), encoded by fadE. Rhea 24006, 30733; KEGG R01175; MetaNetX MNXR95302.
- (S)-3-Hydroxybutanoyl-CoA <=> Crotonoyl-CoA + H2O in the cytosol. 3-hydroxyacyl-CoA dehydratase (3-hydroxybutanoyl-CoA) (EC 4.2.1.150, 4.2.1.17, 4.2.1.55), encoded by fadB or yfcX. Rhea 26559, 26558; KEGG R03026; MetaNetX MNXR97883.
- FAD + Hexanoyl-CoA (n-C6:0CoA) <=> FADH2 + Trans-Hex-2-enoyl-CoA in the cytosol. Acyl-CoA dehydrogenase (hexanoyl-CoA) (EC 1.3.99.3), encoded by fadE. MetaNetX MNXR95303.
- (S)-3-Hydroxyhexanoyl-CoA <=> H2O + Trans-Hex-2-enoyl-CoA in the cytosol. 3-hydroxyacyl-CoA dehydratase (3-hydroxyhexanoyl-CoA) (EC 4.2.1.17, 4.2.1.74), encoded by fadB or yfcX. Rhea 30548, 30547; KEGG R04749; MetaNetX MNXR97886.
- FAD + Octanoyl-CoA (n-C8:0CoA) <=> FADH2 + Trans-Oct-2-enoyl-CoA in the cytosol. Acyl-CoA dehydrogenase (octanoyl-CoA) (EC 1.3.99.3, 1.3.99.-, 1.3.3.6, 1.3.8.8, 1.3.8.7), encoded by fadE. Rhea 48182, 30945; KEGG R03777; MetaNetX MNXR95304.
- (S)-3-Hydroxyoctanoyl-CoA <=> H2O + Trans-Oct-2-enoyl-CoA in the cytosol. 3-hydroxyacyl-CoA dehydratase (3-hydroxyoctanoyl-CoA) (EC 4.2.1.17, 4.2.1.74), encoded by fadB or yfcX. Rhea 31202, 31200; KEGG R04746; MetaNetX MNXR97888.
- Decanoyl-CoA (n-C10:0CoA) + FAD <=> Trans-Dec-2-enoyl-CoA + FADH2 in the cytosol. Acyl-CoA dehydrogenase (decanoyl-CoA) (EC 1.3.99.3), encoded by fadE. MetaNetX MNXR95298.
- (S)-3-Hydroxydecanoyl-CoA <=> Trans-Dec-2-enoyl-CoA + H2O in the cytosol. 3-hydroxyacyl-CoA dehydratase (3-hydroxydecanoyl-CoA) (EC 4.2.1.17, 4.2.1.74), encoded by fadB or yfcX. Rhea 31193, 31191; KEGG R04744; MetaNetX MNXR97889.
- Dodecanoyl-CoA (n-C12:0CoA) + FAD <=> Trans-Dodec-2-enoyl-CoA + FADH2 in the cytosol. Acyl-CoA dehydrogenase (dodecanoyl-CoA) (EC 1.3.99.3, 1.3.99.-, 1.3.3.6, 1.3.8.8, 1.3.8.7), encoded by fadE. Rhea 47298, 47296; KEGG R03857; MetaNetX MNXR95299.
- (S)-3-Hydroxydodecanoyl-CoA <=> Trans-Dodec-2-enoyl-CoA + H2O in the cytosol. 3-hydroxyacyl-CoA dehydratase (3-hydroxydodecanoyl-CoA) (EC 4.2.1.17, 4.2.1.74), encoded by fadB or yfcX. Rhea 31078, 31075; KEGG R04170; MetaNetX MNXR97890.
- FAD + Tetradecanoyl-CoA (n-C14:0CoA) <=> FADH2 + Trans-Tetradec-2-enoyl-CoA in the cytosol. Acyl-CoA dehydrogenase (tetradecanoyl-CoA) (EC 1.3.99.3, 1.3.8.9, 1.3.99.-, 1.3.3.6, 1.3.8.8, 1.3.8.7), encoded by fadE. Rhea 28361, 28358; KEGG R03990; MetaNetX MNXR95300.
- Tetradecenoyl-CoA (n-C14:1CoA) <=> Trans-Tetradec-2-enoyl-CoA in the cytosol. 3-cis-2-trans-enoyl-CoA isomerase (EC 5.3.3.8), encoded by fadB. MetaNetX MNXR96940.
- (S)-3-Hydroxytetradecanoyl-CoA <=> H2O + Trans-Tetradec-2-enoyl-CoA in the cytosol. 3-hydroxyacyl-CoA dehydratase (3-hydroxytetradecanoyl-CoA) (EC 4.2.1.17, 4.2.1.74), encoded by fadB or yfcX. Rhea 31173, 31171; KEGG R04740; MetaNetX MNXR97891.
- FAD + Stearoyl-CoA (n-C18:0CoA) <=> FADH2 + Trans-Octadec-2-enoyl-CoA in the cytosol. Acyl-CoA dehydrogenase (octadecanoyl-CoA), encoded by fadE. Rhea 40846, 47240; MetaNetX MNXR95317.
- Octadecenoyl-CoA (n-C18:1CoA) <=> Trans-Octadec-2-enoyl-CoA in the cytosol. 3-cis-2-trans-enoyl-CoA isomerase (EC 5.3.3.8), encoded by fadB. MetaNetX MNXR96942.
- (S)-3-Hydroxyoctadecanoyl-CoA <=> H2O + Trans-Octadec-2-enoyl-CoA in the cytosol. 3-hydroxyacyl-CoA dehydratase (3-hydroxyoctadecanoyl-CoA) (EC 4.2.1.134, 4.2.1.17), encoded by fadB or yfcX. MetaNetX MNXR97893.
- Hexadecenoyl-CoA (n-C16:1CoA) <=> Trans-Hexadec-2-enoyl-CoA in the cytosol. 3-cis-2-trans-enoyl-CoA isomerase (EC 5.3.3.8), encoded by fadB. MetaNetX MNXR96941.
- FAD + Palmitoyl-CoA (n-C16:0CoA) <=> FADH2 + Trans-Hexadec-2-enoyl-CoA in the cytosol. Acyl-CoA dehydrogenase (hexadecanoyl-CoA) (EC 1.3.99.3, 1.3.8.9, 1.3.99.-, 1.3.3.6, 1.3.8.8, 1.3.8.7), encoded by fadE. Rhea 43449, 30748; KEGG R01279; MetaNetX MNXR95301.
- (S)-3-Hydroxyhexadecanoyl-CoA <=> H2O + Trans-Hexadec-2-enoyl-CoA in the cytosol. 3-hydroxyacyl-CoA dehydratase (3-hydroxyhexadecanoyl-CoA) (EC 4.2.1.17, 4.2.1.74), encoded by fadB or yfcX. Rhea 31163, 31166; KEGG R04738; MetaNetX MNXR97892.
- Octadecenoyl-CoA (n-C18:1CoA) => Trans-Octadec-2-enoyl-CoA in the cytosol. 3-cis-2-trans-enoyl-CoA isomerase (EC 5.3.3.8), encoded by fadB. MetaNetX MNXR96942.
- Hexadecenoyl-CoA (n-C16:1CoA) => Trans-Hexadec-2-enoyl-CoA in the cytosol. 3-cis-2-trans-enoyl-CoA isomerase (EC 5.3.3.8), encoded by fadB. MetaNetX MNXR96941.
- Tetradecenoyl-CoA (n-C14:1CoA) => Trans-Tetradec-2-enoyl-CoA in the cytosol. 3-cis-2-trans-enoyl-CoA isomerase (EC 5.3.3.8), encoded by fadB. MetaNetX MNXR96940.
- 2 Acetyl-CoA <=> Acetoacetyl-CoA + CoA in the cytosol. Acetyl-CoA C-acetyltransferase (EC 2.3.1.9), encoded by atoB or yfcY or fadA. Rhea 21038, 21037; KEGG R00238; MetaNetX MNXR95194.
- Acetoacetyl-CoA + H+ + NADH <=> (S)-3-Hydroxybutanoyl-CoA + NAD+ in the cytosol. 3-hydroxyacyl-CoA dehydrogenase (acetoacetyl-CoA) (EC 1.1.1.35), encoded by fadB or yfcX. Rhea 30801, 30802; KEGG R01975; MetaNetX MNXR100541.
- (S)-3-Hydroxybutanoyl-CoA + NAD+ => Acetoacetyl-CoA + H+ + NADH in the cytosol. 3-hydroxyacyl-CoA dehydrogenase (acetoacetyl-CoA) (EC 1.1.1.35), encoded by fadB or yfcX. Rhea 30801, 30802; KEGG R01975; MetaNetX MNXR100541.
- Acetyl-CoA + Butanoyl-CoA <=> 3-Oxohexanoyl-CoA + CoA in the cytosol. Acetyl-CoA C-acyltransferase (butanoyl-CoA) (r) (EC 2.3.1.9, 2.3.1.16), encoded by yfcY or fadA. Rhea 31114, 31113; KEGG R01177; MetaNetX MNXR95196.
- 3-Oxohexanoyl-CoA + H+ + NADH <=> (S)-3-Hydroxyhexanoyl-CoA + NAD+ in the cytosol. 3-hydroxyacyl-CoA dehydrogenase (3-oxohexanoyl-CoA) (EC 1.1.1.35, 1.1.1.211), encoded by fadB or yfcX. Rhea 31145, 31144; KEGG R04748; MetaNetX MNXR100543.
- (S)-3-Hydroxyhexanoyl-CoA + NAD+ => 3-Oxohexanoyl-CoA + H+ + NADH in the cytosol. 3-hydroxyacyl-CoA dehydrogenase (3-oxohexanoyl-CoA) (EC 1.1.1.35, 1.1.1.211), encoded by fadB or yfcX. Rhea 31145, 31144; KEGG R04748; MetaNetX MNXR100543.
- Acetyl-CoA + Hexanoyl-CoA (n-C6:0CoA) <=> 3-Oxooctanoyl-CoA + CoA in the cytosol. Acetyl-CoA C-acyltransferase (hexanoyl-CoA) (r) (EC 2.3.1.9), encoded by yfcY or fadA. MetaNetX MNXR95197.
- 3-Oxooctanoyl-CoA + H+ + NADH <=> (S)-3-Hydroxyoctanoyl-CoA + NAD+ in the cytosol. 3-hydroxyacyl-CoA dehydrogenase (3-oxooctanoyl-CoA) (EC 1.1.1.35, 1.1.1.211), encoded by fadB or yfcX. Rhea 31196, 31198; KEGG R04745; MetaNetX MNXR100544.
- (S)-3-Hydroxyoctanoyl-CoA + NAD+ => 3-Oxooctanoyl-CoA + H+ + NADH in the cytosol. 3-hydroxyacyl-CoA dehydrogenase (3-oxooctanoyl-CoA) (EC 1.1.1.35, 1.1.1.211), encoded by yfcX or fadB. Rhea 31196, 31198; KEGG R04745; MetaNetX MNXR100544.
- Acetyl-CoA + Octanoyl-CoA (n-C8:0CoA) <=> 3-Oxodecanoyl-CoA + CoA in the cytosol. Acetyl-CoA C-acyltransferase (octanoyl-CoA) (r) (EC 2.3.1.9, 2.3.1.16), encoded by yfcY or fadA. Rhea 31087, 31089; KEGG R03778; MetaNetX MNXR95198.
- 3-Oxodecanoyl-CoA + H+ + NADH <=> (S)-3-Hydroxydecanoyl-CoA + NAD+ in the cytosol. 3-hydroxyacyl-CoA dehydrogenase (3-oxodecanoyl-CoA) (EC 1.1.1.35, 1.1.1.211), encoded by fadB or yfcX. Rhea 31190, 31187; KEGG R04743; MetaNetX MNXR100545.
- (S)-3-Hydroxydecanoyl-CoA + NAD+ => 3-Oxodecanoyl-CoA + H+ + NADH in the cytosol. 3-hydroxyacyl-CoA dehydrogenase (3-oxodecanoyl-CoA) (EC 1.1.1.35, 1.1.1.211), encoded by fadB or yfcX. Rhea 31190, 31187; KEGG R04743; MetaNetX MNXR100545.
- Acetyl-CoA + Decanoyl-CoA (n-C10:0CoA) <=> 3-Oxododecanoyl-CoA + CoA in the cytosol. Acetyl-CoA C-acyltransferase (decanoyl-CoA) (r) (EC 2.3.1.9), encoded by yfcY or fadA. MetaNetX MNXR95199.
- 3-Oxododecanoyl-CoA + H+ + NADH <=> (S)-3-Hydroxydodecanoyl-CoA + NAD+ in the cytosol. 3-hydroxyacyl-CoA dehydrogenase (3-oxododecanoyl-CoA) (EC 1.1.1.35, 1.1.1.211), encoded by fadB or yfcX. Rhea 31182, 31181; KEGG R04741; MetaNetX MNXR100546.
- (S)-3-Hydroxydodecanoyl-CoA + NAD+ => 3-Oxododecanoyl-CoA + H+ + NADH in the cytosol. 3-hydroxyacyl-CoA dehydrogenase (3-oxododecanoyl-CoA) (EC 1.1.1.35, 1.1.1.211), encoded by fadB or yfcX. Rhea 31182, 31181; KEGG R04741; MetaNetX MNXR100546.
- Acetyl-CoA + Dodecanoyl-CoA (n-C12:0CoA) <=> 3-Oxotetradecanoyl-CoA + CoA in the cytosol. Acetyl-CoA C-acyltransferase (dodecanoyl-CoA) (r) (EC 2.3.1.9, 2.3.1.16), encoded by yfcY or fadA. Rhea 31093, 31094; KEGG R03858; MetaNetX MNXR95201.
- 3-Oxotetradecanoyl-CoA + H+ + NADH <=> (S)-3-Hydroxytetradecanoyl-CoA + NAD+ in the cytosol. 3-hydroxyacyl-CoA dehydrogenase (3-oxotetradecanoyl-CoA) (EC 1.1.1.35, 1.1.1.211), encoded by fadB or yfcX. Rhea 31169, 31167; KEGG R04739; MetaNetX MNXR100547.
- (S)-3-Hydroxytetradecanoyl-CoA + NAD+ => 3-Oxotetradecanoyl-CoA + H+ + NADH in the cytosol. 3-hydroxyacyl-CoA dehydrogenase (3-oxotetradecanoyl-CoA) (EC 1.1.1.35, 1.1.1.211), encoded by fadB or yfcX. Rhea 31169, 31167; KEGG R04739; MetaNetX MNXR100547.
- Acetyl-CoA + Tetradecanoyl-CoA (n-C14:0CoA) <=> 3-Oxohexadecanoyl-CoA + CoA in the cytosol. Acetyl-CoA C-acyltransferase (tetradecanoyl-CoA) (r) (EC 2.3.1.9, 2.3.1.16, 2.3.1.155), encoded by yfcY or fadA. Rhea 18163, 18164; KEGG R03991; MetaNetX MNXR95203.
- 3-Oxohexadecanoyl-CoA + H+ + NADH <=> (S)-3-Hydroxyhexadecanoyl-CoA + NAD+ in the cytosol. 3-hydroxyacyl-CoA dehydrogenase (3-oxohexadecanoyl-CoA) (EC 1.1.1.35, 1.1.1.211), encoded by fadB or yfcX. Rhea 31161, 31160; KEGG R04737; MetaNetX MNXR100548.
- (S)-3-Hydroxyhexadecanoyl-CoA + NAD+ => 3-Oxohexadecanoyl-CoA + H+ + NADH in the cytosol. 3-hydroxyacyl-CoA dehydrogenase (3-oxohexadecanoyl-CoA) (EC 1.1.1.35, 1.1.1.211), encoded by fadB or yfcX. Rhea 31161, 31160; KEGG R04737; MetaNetX MNXR100548.
- 3-Oxooctadecanoyl-CoA + CoA <=> Acetyl-CoA + Palmitoyl-CoA (n-C16:0CoA) in the cytosol. Acetyl-CoA acyltransferase (hexadecanoyl-CoA), (r), encoded by yfcY or fadA. Rhea 35282, 35280; MetaNetX MNXR95204.
- Acetyl-CoA + ATP + Bicarbonate => ADP + H+ + Malonyl CoA + Phosphate in the cytosol. Acetyl-CoA carboxylase (EC 6.4.1.2), encoded by accA and accD and accB and accC. Rhea 11308, 11311; KEGG R00742; MetaNetX MNXR95219.
- Acyl carrier protein + Malonyl CoA <=> CoA + Malonyl-[acyl-carrier protein] in the cytosol. Malonyl-CoA-ACP transacylase (EC 2.3.1.85, 2.3.1.86, 2.3.1.0, 2.3.1.39, 2.3.1.-), encoded by acpP and fabD. KEGG R01626; MetaNetX MNXR101421.
- Acetyl-ACP + H+ + Malonyl-[acyl-carrier protein] => Acyl carrier protein + Acetoacetyl-ACP + CO2 in the cytosol. Beta-ketoacyl-ACP synthase (EC 2.3.1.180, 2.3.1.85, 2.3.1.86, 2.3.1.179, 2.3.1.-, 2.3.1.41), encoded by fabB or fabF. KEGG R04355; MetaNetX MNXR100912.
- Acyl carrier protein + Acetyl-CoA <=> Acetyl-ACP + CoA in the cytosol. Acetyl-CoA ACP transacylase (EC 2.3.1.180, 2.3.1.85, 2.3.1.86, 2.3.1.179, 2.3.1.-, 2.3.1.38, 2.3.1.41), encoded by acpP and fabH. KEGG R01624; MetaNetX MNXR95376.
- Acetyl-CoA + H+ + Malonyl-[acyl-carrier protein] => Acetoacetyl-ACP + CO2 + CoA in the cytosol. Beta-ketoacyl-ACP synthase (2) (EC 2.3.1.180), encoded by fabH. KEGG R10707; MetaNetX MNXR100913.
- H+ + Malonyl-[acyl-carrier protein] => Acetyl-ACP + CO2 in the cytosol. Malonyl-ACP decarboxylase (EC 4.1.1.87), encoded by fabB. KEGG R09482; MetaNetX MNXR101327.
- 3-Oxooctadecanoyl-CoA + H+ + NADH <=> (S)-3-Hydroxyoctadecanoyl-CoA + NAD+ in the cytosol. 3-hydroxyacyl-CoA dehydrogenase (3-oxooctadecanoyl-CoA), peroxisomal (EC 1.1.1.35), encoded by fadB or yfcX. MetaNetX MNXR100549.
- (S)-3-Hydroxyoctadecanoyl-CoA + NAD+ => 3-Oxooctadecanoyl-CoA + H+ + NADH in the cytosol. 3-hydroxyacyl-CoA dehydrogenase (3-oxooctadecanoyl-CoA) (EC 1.1.1.35), encoded by fadB or yfcX. MetaNetX MNXR100549.

Genes: atoB, yfcY, fadA, accA, accD, accB, accC, fadE, acpP, fabH, fadB, yfcX, fabB, fabF, fabD